EC 3.2.1.31: beta-glucuronidase (BRENDA) (part 4 of 4)
Reaction: a beta-D-glucuronoside + H2O = D-glucuronate + an alcohol

Honarbakhsh, M.; Villafane, A.A.; Ruhl, I.; Sannino, D.; Bini, E. Development of a thermostable beta-glucuronidase-based reporter system for monitoring gene expression in hyperthermophiles (2012), Biotechnol. Bioeng., 109, 1881-1886.
Organisms: Saccharolobus solfataricus, Saccharolobus solfataricus P2
Protein: gusB (Q97UI1) [Saccharolobus solfataricus, Saccharolobus solfataricus P2]
Substrates and products: 4-methylumbelliferyl beta-D-glucuronide + H2O -> 4-methylumbelliferone + D-glucuronic acid [Saccharolobus solfataricus, Saccharolobus solfataricus P2]
KM: 0.54 mM for 4-methylumbelliferyl beta-D-glucuronide (pH 6.5, 75°C) [Saccharolobus solfataricus]; 0.58 mM for 4-methylumbelliferyl beta-D-glucuronide (pH 6.5, 65°C) [Saccharolobus solfataricus]
Molecular weight: 66800 Da [Saccharolobus solfataricus]
pH optimum: 4.5-6.5 (highly active in the pH-range 4.5-6.5) [Saccharolobus solfataricus]; 6.5 (assay at) [Saccharolobus solfataricus]
Temperature optimum: 70-80 °C [Saccharolobus solfataricus]; 75 °C (assay at) [Saccharolobus solfataricus]
Temperature range: 37-100 °C (37°C: about 40% of maximal activity, 100°C: about 50% of maximal activity) [Saccharolobus solfataricus]
Thermal stability: 65 °C (4.5 d, 1.1% loss of activity) [Saccharolobus solfataricus]; 70 °C (10 h, enzyme retains full activity) [Saccharolobus solfataricus]; 80 °C (10 h, enzyme retains full activity) [Saccharolobus solfataricus]
Cloning: expression in Escherichia coli. Although Escherichia coli possesses an endogenous beta-glucuronidase activity, a short treatment at 80°C of the crude extract causes the precipitation of most Escherichia coli protein, resulting in an enrichment of the Sulfolobus beta-glucuronidase [Saccharolobus solfataricus]
Application: analysis (Sulfolobus gene can be used as reporter in any thermophilic microorganism lacking an endogenous beta-glucuronidase activity) [Saccharolobus solfataricus]
Names used: GusB [Saccharolobus solfataricus]

Tranoy-Opalinski, I.; Legigan, T.; Barat, R.; Clarhaut, J.; Thomas, M.; Renoux, B.; Papot, S. beta-Glucuronidase-responsive prodrugs for selective cancer chemotherapy: an update (2014), Eur. J. Med. Chem., 74, 302-313.
Organisms: Homo sapiens
Substrates and products: (1S)-1-(chloromethyl)-3-([5-[2-(dimethylamino)ethoxy]-1H-indol-2-yl]carbonyl)-2,3-dihydro-1H-benzo[e]indol-5-yl beta-D-glucopyranosiduronic acid + H2O -> D-glucuronate + [(1S)-1-(chloromethyl)-5-hydroxy-1,2-dihydro-3H-benzo[e]indol-3-yl][5-[2-(dimethylamino)ethoxy]-1H-indol-2-yl]methanone; (1S,3S)-3,12-dihydroxy-3-(hydroxyacetyl)-10-methoxy-6,11-dioxo-1,2,3,4,6,11-hexahydrotetracen-1-yl 2,3,6-trideoxy-3-{[({2-[({[4-(beta-D-glucopyranuronosyloxy)-3-nitrobenzyl]oxy}carbonyl)amino]-5-({[(2-{[4-({[(pyridin-3-ylmethoxy)carbonyl]amino}methyl)benzoyl]amino}phenyl)carbamoyl]oxy}methyl)benzyl}oxy)carbonyl]amino}-alpha-D-lyxo-hexopyranoside + H2O -> D-glucuronate + (1S,3S)-3,12-dihydroxy-3-(hydroxyacetyl)-10-methoxy-6,11-dioxo-1,2,3,4,6,11-hexahydrotetracen-1-yl 2,3,6-trideoxy-3-[({[2-({[(4-hydroxy-3-nitrobenzyl)oxy]carbonyl}amino)-5-({[(2-{[4-({[(pyridin-3-ylmethoxy)carbonyl]amino}methyl)benzoyl]amino}phenyl)carbamoyl]oxy}methyl)benzyl]oxy}carbonyl)amino]-alpha-D-lyxo-hexopyranoside; 1-O-([4-[(10R,11S)-10-([[(2alpha,5beta,7beta,13alpha)-4,10-bis(acetyloxy)-2-(benzoyloxy)-7-hydroxy-9-oxo-5,20-epoxytax-11-en-13-yl]oxy]carbonyl)-4-methyl-3,8,13-trioxo-11,13-diphenyl-2,7,9-trioxa-4,12-diazatridec-1-yl]phenyl]carbamoyl)-beta-D-glucuronate + H2O -> D-glucuronate + [4-[(10R,11S)-10-[[((2alpha,5beta,7beta,13alpha)-4,10-bis(acetyloxy)-2-(benzoyloxy)-7-hydroxy-9-oxo-5,20-epoxytax-11-en-13-yl]oxy]carbonyl)-4-methyl-3,8,13-trioxo-11,13-diphenyl-2,7,9-trioxa-4,12-diazatridec-1-yl]phenyl]carbamic acid; 1-O-[(2-[[4-(acetylamino)benzoyl]amino]phenyl)carbamoyl]-beta-D-glucopyranuronic acid + H2O -> D-glucuronate + (2-[[4-(acetylamino)benzoyl]amino]phenyl)carbamic acid; 1-O-[(4-[[([[(1S,2R)-1-(benzoylamino)-3-[[(2alpha,5beta,7beta,13alpha)-4,10-bis(acetyloxy)-2-(benzoyloxy)-7-hydroxy-9-oxo-5,20-epoxytax-11-en-13-yl]oxy]-3-oxo-1-phenylpropan-2-yl]oxy]carbonyl)oxy]methyl]phenyl)carbamoyl]-beta-D-glucopyranuronic acid + H2O -> D-glucuronate + (4-[[([[(1S,2R)-1-(benzoylamino)-3-[[(2alpha,5beta,7beta,13alpha)-4,10-bis(acetyloxy)-2-(benzoyloxy)-7-hydroxy-9-oxo-5,20-epoxytax-11-en-13-yl]oxy]-3-oxo-1-phenylpropan-2-yl]oxy]carbonyl)oxy]methyl]phenyl)carbamic acid; 2-amino-4-[(10R,11S)-10-([[(2alpha,5beta,7beta,13alpha)-4,10-bis(acetyloxy)-2-(benzoyloxy)-7-hydroxy-9-oxo-5,20-epoxytax-11-en-13-yl]oxy]carbonyl)-4,7-dimethyl-3,8,13-trioxo-11,13-diphenyl-2,9-dioxa-4,7,12-triazatridec-1-yl]phenyl beta-D-glucopyranosiduronate + H2O -> D-glucuronate + (2alpha,5beta,7beta,13alpha)-4,10-bis(acetyloxy)-2-(benzoyloxy)-7-hydroxy-9-oxo-5,20-epoxytax-11-en-13-yl (10R)-1-(3-amino-4-hydroxyphenyl)-10-[(S)-(benzoylamino)(phenyl)methyl]-4,7-dimethyl-3,8-dioxo-2,9-dioxa-4,7-diazaundecan-11-oate; 2-amino-4-[(10R,11S)-10-([[(2alpha,5beta,7beta,13alpha)-4,10-bis(acetyloxy)-2-(benzoyloxy)-7-hydroxy-9-oxo-5,20-epoxytax-11-en-13-yl]oxy]carbonyl)-4-methyl-3,8,13-trioxo-11,13-diphenyl-2,7,9-trioxa-4,12-diazatridec-1-yl]phenyl beta-D-glucopyranosiduronic acid + H2O -> D-glucuronate + (2alpha,5beta,7beta,13alpha)-4,10-bis(acetyloxy)-2-(benzoyloxy)-7-hydroxy-9-oxo-5,20-epoxytax-11-en-13-yl (10R)-1-(3-amino-4-hydroxyphenyl)-10-[(S)-(benzoylamino)(phenyl)methyl]-4-methyl-3,8-dioxo-2,7,9-trioxa-4-azaundecan-11-oate; 4-([[(2-[[4-(acetylamino)benzoyl]amino]phenyl)carbamoyl]oxy]methyl)-2-nitrophenyl beta-D-glucopyranosiduronic acid + H2O -> D-glucuronate + 4-hydroxy-3-nitrobenzyl (2-[[4-(acetylamino)benzoyl]amino]phenyl)carbamate; 4-([[(4S)-4-ethyl-4-hydroxy-3,14-dioxo-3,4,12,14-tetrahydro-1H-pyrano[3',4':6,7]indolizino[1,2-b]quinolin-9-yl]oxy]methyl)-2-nitrophenyl beta-D-glucopyranosiduronic acid + H2O -> D-glucuronate + (4S)-4-ethyl-4-hydroxy-9-[(4-hydroxy-3-nitrobenzyl)oxy]-1H-pyrano[3',4':6,7]indolizino[1,2-b]quinoline-3,14(4H,12H)-dione; 4-[(10R,11S)-10-([[(2alpha,5beta,7beta,13alpha)-4,10-bis(acetyloxy)-2-(benzoyloxy)-7-hydroxy-9-oxo-5,20-epoxytax-11-en-13-yl]oxy]carbonyl)-4-methyl-3,8,13-trioxo-11,13-diphenyl-2,7,9-trioxa-4,12-diazatridec-1-yl]-2-nitrophenyl beta-D-glucuronate + H2O -> D-glucuronate + (2alpha,5beta,7beta,13alpha)-4,10-bis(acetyloxy)-2-(benzoyloxy)-7-hydroxy-9-oxo-5,20-epoxytax-11-en-13-yl (10R)-10-[(S)-(benzoylamino)(phenyl)methyl]-1-(4-hydroxy-3-nitrophenyl)-4-methyl-3,8-dioxo-2,7,9-trioxa-4-azaundecan-11-oate
Substrates and products: 4-[([[(3b,22S,23R)-3-hydroxy-17,23-epoxyveratraman-28-yl]carbonyl]oxy)methyl]-2-nitrophenyl beta-D-glucopyranosiduronic acid + H2O -> D-glucuronate + 4-hydroxy-3-nitrobenzyl (3b,22S,23R)-3-hydroxy-17,23-epoxyveratraman-28-carboxylate; 4-[([[(4S)-4-ethyl-4-hydroxy-3,14-dioxo-3,4,12,14-tetrahydro-1H-pyrano[3',4':6,7]indolizino[1,2-b]quinolin-10-yl]carbamoyl]oxy)methyl]phenyl beta-D-glucopyranosiduronic acid + H2O -> D-glucuronate + 4-hydroxybenzyl [(4S)-4-ethyl-4-hydroxy-3,14-dioxo-3,4,12,14-tetrahydro-1H-pyrano[3',4':6,7]indolizino[1,2-b]quinolin-10-yl]carbamate; 4-[2-[1-(2-[2-[2-(beta-D-glucopyranuronosyloxy)ethoxy]ethoxy]ethyl)-1H-1,2,3-triazol-4-yl]-1-([[(3b,22S,23R)-3-hydroxy-17,23-epoxyveratraman-28-yl]carbonyl]oxy)ethyl]-2-nitrophenyl beta-D-glucopyranosiduronic acid + H2O -> D-glucuronate + 2-[2-(2-[4-[2-([[(3beta,22S,23R)-3-hydroxy-17,23-epoxyveratraman-28-yl]carbonyl]oxy)-2-(4-hydroxy-3-nitrophenyl)ethyl]-1H-1,2,3-triazol-1-yl]ethoxy)ethoxy]ethyl beta-D-glucopyranosiduronic acid; N-([[4-(beta-D-glucopyranuronosyloxy)-3-nitrobenzyl]oxy]carbonyl)-N-methyl-L-valyl-N-[(3R,4S,5S)-1-[(2S)-2-[(1R,2R)-3-[[(1S,2R)-1-hydroxy-1-phenylpropan-2-yl]amino]-1-methoxy-2-methyl-3-oxopropyl]pyrrolidin-1-yl]-3-methoxy-5-methyl-1-oxoheptan-4-yl]-N-met + H2O -> D-glucuronate + N-[[(4-hydroxy-3-nitrobenzyl)oxy]carbonyl]-N-methyl-L-valyl-N-[(3R,4S,5S)-1-[(2S)-2-[(1R,2R)-3-[[(1S,2R)-1-hydroxy-1-phenylpropan-2-yl]amino]-1-methoxy-2-methyl-3-oxopropyl]pyrrolidin-1-yl]-3-methoxy-5-methyl-1-oxoheptan-4-yl]-N-methyl-L-valinamide

Kawee-Ai, A.; Kim, S.M. Application of microalgal fucoxanthin for the reduction of colon cancer risk: inhibitory activity of fucoxanthin against beta-glucuronidase and DLD-1 cancer cells (2014), Nat. Prod. Commun., 9, 921-924.
Organisms: Escherichia coli, Homo sapiens
Inhibitors (-): fucoxanthin (mixed-type inhibition) [Escherichia coli, Homo sapiens]
IC50: 2.32 mM for fucoxanthin (pH not specified in the publication, at 37°C) [Escherichia coli]
Source tissue: DLD-1 cell [Homo sapiens]

Mabkhot, Y.N.; Barakat, A.; Yousuf, S.; Choudhary, M.I.; Frey, W.; Ben Hadda, T.; Mubarak, M.S. Substituted thieno[2,3-b]thiophenes and related congeners: synthesis, beta-glucuronidase inhibition activity, crystal structure, and POM analyses (2014), Bioorg. Med. Chem., 22, 6715-6725.
Organisms: Homo sapiens
Substrates and products: 4-nitrophenyl beta-D-glucuronide + H2O -> 4-nitrophenol + beta-D-glucuronate
Inhibitors (-): 1,1'-(3-methyl-4-phenylthieno[2,3-b]thiophene-2,5-diyl)bis(4,4,4-triethoxybut-2-en-1-one); D-saccharic acid 1,4-lactone; substituted thieno[2,3-b]thiophenes and related congeners, synthesis of compounds incorporating the thieno[2,3-b]thiophene moiety, beta-glucuronidase inhibition activity, cytotoxicity, crystal structure, and Petra/Osiris/Molinspiration analyses, overview. No activity with 1,1'-(3-phenyl-4-methylthieno[2,3-b]thiene-2,5-diyl)bis[3-(dimethylamino)prop-2-en-1-one] and diethyl-4,4'-(3-methyl-4-phenylthieno[2,3-b]thiophene-2,5-dicarbonyl)bis(1-phenyl-1H-pyrazole-3-carboxylate)
IC50: 0.0009 mM for 1,1'-(3-methyl-4-phenylthieno[2,3-b]thiophene-2,5-diyl)bis(4,4,4-triethoxybut-2-en-1-one) (pH not specified in the publication, 37°C); 0.0458 mM for D-saccharic acid 1,4-lactone (pH not specified in the publication, 37°C)
Source tissue: PC-3 cell; prostate
Temperature optimum: 37 °C (assay at)

Panagiotopoulou, E.C.; Fouzas, S.; Douros, K.; Triantaphyllidou, I.E.; Malavaki, C.; Priftis, K.N.; Karamanos, N.K.; Anthracopoulos, M.B. Increased beta-glucuronidase activity in bronchoalveolar lavage fluid of children with bacterial lung infection: A case-control study (2015), Respirology, 20, 1248-1254.
Organisms: Homo sapiens
Substrates and products: 4-methylumbelliferyl beta-D-glucuronide + H2O -> 4-methylumbelliferone + D-glucuronic acid
Localisation: lysosome
Source tissue: bronchoalveolar lavage fluid
Application: medicine (bronchoalveolar lavage fluid of children with culture-positive bacterial inflammation displays a significant increase of beta-glucuronidase activity. beta-Glucuronidase activity shows superior predictive ability for bacterial lung infection than other markers of inflammation)

Xu, J.; Tian, Y.; Peng, R.; Zhu, B.; Gao, J.; Yao, Q. Characterization of a thermostable beta-glucuronidase from Thermotoga maritima expressed in Arabidopsis thaliana (2012), Appl. Microbiol. Biotechnol., 95, 1211-1219 .
Organisms: Thermotoga maritima
Protein: Q45948
Substrates and products: 4-methylumbelliferyl beta-D-glucuronide + H2O -> 4-methylumbelliferone + D-glucuronic acid
Metals and ions: K+ (below 0.1 mM, recombinant enzyme expressed in Escherichia coli is activated); Mg2+ (below 1 mM, recombinant enzyme expressed in Escherichia coli is activated); Na+ (below 1 mM, recombinant enzyme expressed in Escherichia coli is activated)
Activators (+): butanol (1%, 1.5fold activation); CTAB (1%, 1.3fold activation); Dimethylsulfoxide (1%, 1.3fold activation); EDTA (1%, 1.25fold activation); methanol (1%, 1.4fold activation); Triton X-100 (1%, 1.9fold activation); Tween-20 (1%, 1.7fold activation)
Inhibitors (-): Al3+ (10 mM, recombinant enzyme expressed in Escherichia coli is completely inhibited); Ca2+ (recombinant enzyme expressed in Escherichia coli is slightly inhibited); Citric acid (1%, 42% inhibition); Cr3+ (10 mM, recombinant enzyme expressed in Escherichia coli is completely inhibited); Cu2+ (1 mM, recombinant enzyme expressed in Escherichia coli is completely inhibited); dithiothreitol (1%, 22% inhibition); Fe2+ (1 mM, recombinant enzyme expressed in Escherichia coli is completely inhibited); Fe3+ (10 mM, recombinant enzyme expressed in Escherichia coli is completely inhibited); Mn2+ (1 mM, recombinant enzyme expressed in Escherichia coli is completely inhibited); Pb2+ (10 mM, recombinant enzyme expressed in Escherichia coli is completely inhibited); SDS (0.1% v/v, complete inhibition); Urea (1%, 38% inhibition); Zn2+ (1 mM, recombinant enzyme expressed in Escherichia coli is completely inhibited)
Subunits: x * 65672, calculated from sequence; x * 66000, enzyme expressed in Escherichia coli, SDS-PAGE
pH optimum: 6.5 (enzyme expressed in Escherichia coli)
Temperature optimum: 65 °C (enzyme expressed in Escherichia coli)
Thermal stability: 65-80 °C (30 min, enzyme expressed in Arabidopsis thaliana is stable); 85 °C (30 min, enzyme expressed in Escherichia coli retains more than 80% of its activity)
Cloning: expression in both Escherichia coli and Arabidopsis thaliana. The enzyme expressed in transformed Escherichia coli cells exhibits maximum hydrolytic activity at 65°C and pH 6.5 and retains more than 80% activity after incubation at 85°C for 30 min. Activity in transgenic Arabidopsis thaliana plants containing TmGUSI is also stable over the temperature range 65-80°C
Application: molecular biology (use of beta-glucuronidase from Thermotoga maritima as a thermostable marker in higher plants, reporter enzyme in plant genetic research)
Names used: TmGUSI

Salleh, H.; Müllegger, J.; Reid, S.; Chan, W.; Hwang, J.; Warren, R.; Withers, S. Cloning and characterization of Thermotoga maritima beta-glucuronidase (2006), Carbohydr. Res., 341, 49-59 .
Organisms: Thermotoga maritima, Thermotoga maritima DSM 3109
Protein: TM_1062 (Q9X0F2) [Thermotoga maritima, Thermotoga maritima DSM 3109]
Substrates and products: 4-nitrophenyl beta-D-galactosiduronide + H2O -> 4-nitrophenol + beta-D-galactosiduronic acid (the enzyme has a moderately broad specificity, hydrolysing a range of 4-nitrophenyl glycoside substrates, but has greatest activity on 4-nitrophenyl beta-D-glucuronide. The catalytic nucleophile is Glu476 within the sequence VTEFGAD) [Thermotoga maritima, Thermotoga maritima DSM 3109]; 4-nitrophenyl beta-D-glucoside + H2O -> 4-nitrophenol + D-glucose (the enzyme has a moderately broad specificity, hydrolysing a range of 4-nitrophenyl glycoside substrates, but has greatest activity on 4-nitrophenyl beta-D-glucuronide. The catalytic nucleophile is Glu476 within the sequence VTEFGAD) [Thermotoga maritima, Thermotoga maritima DSM 3109]; 4-nitrophenyl beta-D-glucuronide + H2O -> 4-nitrophenol + D-glucuronic acid (the enzyme has a moderately broad specificity, hydrolysing a range of 4-nitrophenyl glycoside substrates, but has greatest activity on 4-nitrophenyl beta-D-glucuronide. The catalytic nucleophile is Glu476 within the sequence VTEFGAD) [Thermotoga maritima, Thermotoga maritima DSM 3109]
Inhibitors (-): 2-deoxy-2-fluoro-beta-D-glucosyluronic acid fluoride (mechanism-based inactivator, D-saccharic acid 1,4-lactone protects the enzyme against inactivation) [Thermotoga maritima]
KM: 0.0046 mM for 4-nitrophenyl beta-D-glucuronide (65°C, pH 6.5, mutant enzyme E383Q) [Thermotoga maritima]; 0.0065 mM for 4-nitrophenyl beta-D-glucuronide (65°C, pH 6.5, mutant enzyme E383A) [Thermotoga maritima]; 0.083 mM for 4-nitrophenyl beta-D-glucuronide (65°C, pH 6.5, wild-type enzyme) [Thermotoga maritima]; 0.15 mM for 4-nitrophenyl beta-D-glucuronide (75°C, pH 6.5, wild-type enzyme) [Thermotoga maritima]; 3.06 mM for 4-nitrophenyl beta-D-galactosiduronide (75°C, pH 6.5, wild-type enzyme) [Thermotoga maritima]; 145 mM for 4-nitrophenyl beta-D-glucoside (75°C, pH 6.5, wild-type enzyme) [Thermotoga maritima]
kcat: 0.33 s-1 for 4-nitrophenyl beta-D-glucuronide (65°C, pH 6.5, mutant enzyme E383A) [Thermotoga maritima]; 0.98 s-1 for 4-nitrophenyl beta-D-glucuronide (65°C, pH 6.5, mutant enzyme E383Q) [Thermotoga maritima]; 9 s-1 for 4-nitrophenyl beta-D-glucoside (75°C, pH 6.5, wild-type enzyme) [Thermotoga maritima]; 29 s-1 for 4-nitrophenyl beta-D-glucuronide (65°C, pH 6.5, wild-type enzyme) [Thermotoga maritima]; 68 s-1 for 4-nitrophenyl beta-D-glucuronide (75°C, pH 6.5, wild-type enzyme) [Thermotoga maritima]; 443 s-1 for 4-nitrophenyl beta-D-galactosiduronide (75°C, pH 6.5, wild-type enzyme) [Thermotoga maritima]
kcat/KM: 0.06 mM-1 s-1 for 4-nitrophenyl beta-D-glucoside (75°C, pH 6.5, wild-type enzyme) [Thermotoga maritima]; 51 mM-1 s-1 for 4-nitrophenyl beta-D-glucuronide (65°C, pH 6.5, mutant enzyme E383A) [Thermotoga maritima]; 145 mM-1 s-1 for 4-nitrophenyl beta-D-galactosiduronide (75°C, pH 6.5, wild-type enzyme) [Thermotoga maritima]; 213 mM-1 s-1 for 4-nitrophenyl beta-D-glucuronide (65°C, pH 6.5, mutant enzyme E383Q) [Thermotoga maritima]; 352 mM-1 s-1 for 4-nitrophenyl beta-D-glucuronide (65°C, pH 6.5, wild-type enzyme) [Thermotoga maritima]; 453 mM-1 s-1 for 4-nitrophenyl beta-D-glucuronide (75°C, pH 6.5, wild-type enzyme) [Thermotoga maritima]
Variants: E383A (mutant E383A and wild-type enzyme show a similar melting temperatures of about 85°C) [Thermotoga maritima]; E383Q (mutant enzyme has a reduced thermostability, becoming unfolded at 72°C) [Thermotoga maritima]; Q476A (mutant is hydrolytically inactive) [Thermotoga maritima]
Subunits: x * 66000, SDS-PAGE [Thermotoga maritima]
Molecular weight: 66000 Da (SDS-PAGE) [Thermotoga maritima]
pH optimum: 6.5 [Thermotoga maritima]
pH range: 4.5-7.5 [Thermotoga maritima]
Thermal stability: 62 °C (unfolding of the E383Q mutant can be observed within the first 8 min while the E383A mutant does not show any denaturation even after 1 h) [Thermotoga maritima]; 72 °C (mutant enzyme E383Q has a reduced thermostability, becoming unfolded at 72°C) [Thermotoga maritima]; 85 °C (half-life: 3 h. Mutant E383A and wild-type enzyme show a similar melting temperatures of about 85°C) [Thermotoga maritima]
Cloning: expression in Escherichia coli [Thermotoga maritima]
Application: synthesis (the enzyme appears suitable for use in enzymatic oligosaccharide synthesis in either the transglycosylation mode or by use of glycosynthase and thioglycoligase approaches) [Thermotoga maritima]
Names used: TM1062 [Thermotoga maritima]

Su, J.; Dong, J.; Kitaguchi, T.; Ohmuro-Matsuyama, Y.; Ueda, H. Noncompetitive homogeneous immunodetection of small molecules based on beta-glucuronidase complementation (2018), Analyst, 143, 2096-2101 .
Organisms: Escherichia coli
Subunits: homotetramer (the assembly of all subunits is necessary to attain activity)
Application: analysis (construction of a noncompetitive homogeneous biosensor system for immunodetection of small molecules based on beta-glucuronidase complementation)

Ce, J.; Rodrigues, M.T.; Kaefer, E.T.; da Costa Moraes, V.; Coelho, J.C. Beta-glucuronidase activity in dried blood spots Reduced technique with biochemical parameters determined (2017), Clin. Biochem., 50, 1243-1248 .
Organisms: Homo sapiens
Protein: GUSB (P08236)
Substrates and products: 4-methylumbelliferyl-beta-D-glucuronic acid + H2O -> 4-methylumbelliferone + beta-D-glucuronic acid
KM: 1.25 mM for 4-methylumbelliferyl-beta-D-glucuronic acid (pH and temperature not specified in the publication)
Function: malfunction (mucopolysaccharidosis VII (MPS VII), called Sly syndrome, is caused by deficiency of the beta-glucuronidase)
Source tissue: blood
Application: diagnostics (a technique for MPS VII diagnosis is adapted for smaller amounts of sample and reagents. That will facilitate the use of smaller amounts of samples, which may be used for other techniques and to save material. Given the importance of early MPS VII diagnosis due to the severity of the disease, using reliable diagnostic techniques in dried blood spots is essential)
Names used: GusB

Lv, B.; Sun, H.; Huang, S.; Feng, X.; Jiang, T.; Li, C. Structure-guided engineering of the substrate specificity of a fungal beta-glucuronidase toward triterpenoid saponins (2018), J. Biol. Chem., 293, 433-443 .
Organisms: Aspergillus oryzae, Aspergillus oryzae Li-3
Protein: Pgus (A7XS03) [Aspergillus oryzae, Aspergillus oryzae Li-3]
Substrates and products: 4-nitrophenol beta-D-glucuronide + H2O -> 4-nitrophenol + beta-D-glucuronate [Aspergillus oryzae, Aspergillus oryzae Li-3]; glycyrrhetinic acid 3-O-mono-beta-D-glucuronide + H2O -> glycyrrhetic acid + D-glucuronate (the enzyme shows similar activities toward both glycyrrhizin and glycyrrhetinic acid 3-O-mono-beta-D-glucuronide) [Aspergillus oryzae, Aspergillus oryzae Li-3]; glycyrrhizin + H2O -> glycyrrhetinic acid 3-O-mono-beta-D-glucuronide + D-glucuronate (the enzyme shows similar activities toward both glycyrrhizin and glycyrrhetinic acid 3-O-mono-beta-D-glucuronide) [Aspergillus oryzae, Aspergillus oryzae Li-3]; the enzyme does not show strict specificity toward the aglycone moiety and exhibits activity toward all the natural and artificial substrates. Strict glycan specificity and hydrolyzes only the artificial substrate containing glucuronide groups [Aspergillus oryzae, Aspergillus oryzae Li-3]
KM: 0.78 mM for glycyrrhizin (pH 5.0, 40°C, wild-type enzyme) [Aspergillus oryzae]; 0.91 mM for glycyrrhetinic acid 3-O-mono-beta-D-glucuronide (pH 5.0, 40°C, mutant enzyme R563K) [Aspergillus oryzae]; 0.92 mM for glycyrrhetinic acid 3-O-mono-beta-D-glucuronide (pH 5.0, 40°C, wild-type enzyme) [Aspergillus oryzae]; 0.97 mM for glycyrrhizin (pH 5.0, 40°C, mutant enzyme R563K) [Aspergillus oryzae]; 1.06 mM for glycyrrhetinic acid 3-O-mono-beta-D-glucuronide (pH 5.0, 40°C, mutant enzyme V447Q) [Aspergillus oryzae]; 1.1 mM for glycyrrhetinic acid 3-O-mono-beta-D-glucuronide (pH 5.0, 40°C, mutant enzyme A365T) [Aspergillus oryzae]; 1.21 mM for glycyrrhizin (pH 5.0, 40°C, mutant enzyme V447Q) [Aspergillus oryzae]; 1.23 mM for glycyrrhizin (pH 5.0, 40°C, mutant enzyme A365T) [Aspergillus oryzae]; 1.62 mM for glycyrrhizin (pH 5.0, 40°C, mutant enzyme V447Q/R563K) [Aspergillus oryzae]; 2.2 mM for glycyrrhizin (pH 5.0, 40°C, mutant enzyme A365T/R563E) [Aspergillus oryzae]; 2.68 mM for glycyrrhizin (pH 5.0, 40°C, mutant enzyme A365H/R563E) [Aspergillus oryzae]
kcat: 0.89 s-1 for glycyrrhetinic acid 3-O-mono-beta-D-glucuronide (pH 5.0, 40°C, mutant enzyme R563K) [Aspergillus oryzae]; 2.72 s-1 for glycyrrhizin (pH 5.0, 40°C, mutant enzyme A365T/R563E) [Aspergillus oryzae]; 3.06 s-1 for glycyrrhizin (pH 5.0, 40°C, mutant enzyme A365H/R563E) [Aspergillus oryzae]; 3.23 s-1 for glycyrrhizin (pH 5.0, 40°C, wild-type enzyme) [Aspergillus oryzae]; 3.28 s-1 for glycyrrhizin (pH 5.0, 40°C, mutant enzyme A365T) [Aspergillus oryzae]; 3.32 s-1 for glycyrrhetinic acid 3-O-mono-beta-D-glucuronide (pH 5.0, 40°C, mutant enzyme V447Q) [Aspergillus oryzae]; 3.52 s-1 for glycyrrhizin (pH 5.0, 40°C, mutant enzyme R563K) [Aspergillus oryzae]; 4.36 s-1 for glycyrrhetinic acid 3-O-mono-beta-D-glucuronide (pH 5.0, 40°C, mutant enzyme A365T) [Aspergillus oryzae]; 6.03 s-1 for glycyrrhizin (pH 5.0, 40°C, mutant enzyme V447Q) [Aspergillus oryzae]; 7.01 s-1 for glycyrrhizin (pH 5.0, 40°C, mutant enzyme V447Q/R563K) [Aspergillus oryzae]; 7.81 s-1 for glycyrrhetinic acid 3-O-mono-beta-D-glucuronide (pH 5.0, 40°C, wild-type enzyme) [Aspergillus oryzae]
kcat/KM: 0.98 mM-1 s-1 for glycyrrhetinic acid 3-O-mono-beta-D-glucuronide (pH 5.0, 40°C, mutant enzyme R563K) [Aspergillus oryzae]; 1.14 mM-1 s-1 for glycyrrhizin (pH 5.0, 40°C, mutant enzyme A365H/R563E) [Aspergillus oryzae]; 1.23 mM-1 s-1 for glycyrrhizin (pH 5.0, 40°C, mutant enzyme A365T/R563E) [Aspergillus oryzae]; 2.67 mM-1 s-1 for glycyrrhizin (pH 5.0, 40°C, mutant enzyme A365T) [Aspergillus oryzae]; 3.06 mM-1 s-1 for glycyrrhetinic acid 3-O-mono-beta-D-glucuronide (pH 5.0, 40°C, mutant enzyme A365T) [Aspergillus oryzae]; 3.13 mM-1 s-1 for glycyrrhetinic acid 3-O-mono-beta-D-glucuronide (pH 5.0, 40°C, mutant enzyme V447Q) [Aspergillus oryzae]; 3.63 mM-1 s-1 for glycyrrhizin (pH 5.0, 40°C, mutant enzyme R563K) [Aspergillus oryzae]; 4.14 mM-1 s-1 for glycyrrhizin (pH 5.0, 40°C, wild-type enzyme) [Aspergillus oryzae]; 4.32 mM-1 s-1 for glycyrrhizin (pH 5.0, 40°C, mutant enzyme V447Q/R563K) [Aspergillus oryzae]; 4.98 mM-1 s-1 for glycyrrhizin (pH 5.0, 40°C, mutant enzyme V447Q) [Aspergillus oryzae]; 8.49 mM-1 s-1 for glycyrrhetinic acid 3-O-mono-beta-D-glucuronide (pH 5.0, 40°C, wild-type enzyme) [Aspergillus oryzae]
Variants: A365H/R563E (the yield of glycyrrhetinic acid 3-O-mono-beta-D-glucuronide of the mutant enzyme is 96% compared to less than 10% produced by wild-type enzyme, resulting in nearly complete alteration of the substrate selectivity of the glucuronyl hydrolase from glycyrrhetic acid to glycyrrhetinic acid 3-O-mono-beta-D-glucuronide formation. No activity with glycyrrhetinic acid 3-O-mono-beta-D-glucuronide) [Aspergillus oryzae]; A365Q (the yield of glycyrrhetinic acid 3-O-mono-beta-D-glucuronide of the mutant enzyme is 65% compared to less than 10% produced by wild-type enzyme) [Aspergillus oryzae]; A365T (the yield of glycyrrhetinic acid 3-O-mono-beta-D-glucuronide of the mutant enzyme is 61% compared to less than 10% produced by wild-type enzyme) [Aspergillus oryzae]; A365T/R563E (the yield of glycyrrhetinic acid 3-O-mono-beta-D-glucuronide of the mutant enzyme is 95% compared to less than 10% produced by wild-type enzyme, resulting in nearly complete alteration of the substrate selectivity of the glucuronyl hydrolase from glycyrrhetic acid to glycyrrhetinic acid 3-O-mono-beta-D-glucuronide formation. No activity with glycyrrhetinic acid 3-O-mono-beta-D-glucuronide) [Aspergillus oryzae]; E414A (inactive mutant enzyme) [Aspergillus oryzae]; E414D/E505D (inactive mutant enzyme) [Aspergillus oryzae]; E505A (inactive mutant enzyme) [Aspergillus oryzae]; R563E (the yield of glycyrrhetinic acid 3-O-mono-beta-D-glucuronide of the mutant enzyme is 77% compared to less than 10% produced by wild-type enzyme) [Aspergillus oryzae]; R563K (the yield of glycyrrhetinic acid 3-O-mono-beta-D-glucuronide of the mutant enzyme is 58% compared to less than 10% produced by wild-type enzyme. The catalytic efficiency (kcat/Km) toward glycyrrhetinic acid 3-O-mono-beta-D-glucuronide decreases by 88.4%, whereas kcat/Km toward GL decreases by 12.3%, confirming site 563 has a dramatic effect on substrate specificity) [Aspergillus oryzae]; R563Q (the yield of glycyrrhetinic acid 3-O-mono-beta-D-glucuronide of the mutant enzyme is 42% compared to less than 10% produced by wild-type enzyme) [Aspergillus oryzae]; V447Q (the yield of glycyrrhetinic acid 3-O-mono-beta-D-glucuronide of the mutant enzyme is 81% compared to less than 10% produced by wild-type enzyme) [Aspergillus oryzae]; V447Q/R563K (the yield of glycyrrhetinic acid 3-O-mono-beta-D-glucuronide of the mutant enzyme is 95% compared to less than 10% produced by wild-type enzyme, resulting in nearly complete alteration of the substrate selectivity of the glucuronyl hydrolase from glycyrrhetic acid to glycyrrhetinic acid 3-O-mono-beta-D-glucuronide formation. No activity with glycyrrhetinic acid 3-O-mono-beta-D-glucuronide) [Aspergillus oryzae]
Subunits: homotetramer (each monomer comprises three distinct domains: a sugar-binding, an immunoglobulin-like beta-sandwich, and a TIM barrel domain) [Aspergillus oryzae]
Molecular weight: 290000 Da (ultracentrifugation) [Aspergillus oryzae]
pH optimum: 5 (assay at) [Aspergillus oryzae]
Temperature optimum: 40 °C (assay at) [Aspergillus oryzae]
Crystal structure: sitting drop vapor diffusion method at 16°C, structure of the enzyme is determined at 3.1 A resolution and structure of the inactive mutant enzyme E414D/E505D in complex with the native substrate glycyrrhetic acid 3-O-mono-beta-glucuronide at 2.6 A resolution [Aspergillus oryzae]
Cloning: expression of the protein His6-tagged at its N terminus in Escherichia coli [Aspergillus oryzae]
Purification: Ni2+-affinity chromatography, anion-exchange chromatography, and gel filtration [Aspergillus oryzae]
Application: synthesis (mutant enzyme A365H/R563E has great potential in the industrial production of glycyrrhetinic acid 3-O-mono-beta-D-glucuronide) [Aspergillus oryzae]
Names used: PGUS [Aspergillus oryzae]

Kunihiro, A.G.; Luis, P.B.; Brickey, J.A.; Frye, J.B.; Chow, H.S.; Schneider, C.; Funk, J.L. beta-Glucuronidase catalyzes deconjugation and activation of curcumin-glucuronide in bone (2019), J. Nat. Prod., 82, 500-509 .
Organisms: Mus musculus
Protein: Gusb (P12265)
Natural substrates and products: curcumin-beta-D-glucuronide + H2O -> curcumin + beta-D-glucuronic acid (curcumin, despite low systemic bioavailability, may be enzymatically activated (deconjugated) within GUSB-enriched bone to exert protective effects, a metabolic process that can also contribute to bone-protective effects of other highly glucuronidated dietary polyphenols)
Substrates and products: 4-methylumbelliferyl beta-D-glucuronide + H2O -> 4-methylumbelliferone + beta-D-glucuronic acid; curcumin beta-D-glucuronide + H2O -> curcumin + beta-D-glucuronic acid
Inhibitors (-): saccharolactone
Source tissue: blood serum; hematopoietic cell
Names used: GusB

Pollet, R.M.; DAgostino, E.H.; Walton, W.G.; Xu, Y.; Little, M.S.; Biernat, K.A.; Pellock, S.J.; Patterson, L.M.; Creekmore, B.C.; Isenberg, H.N.; Bahethi, R.R.; Bhatt, A.P.; Liu, J.; Gharaibeh, R.Z.; Redinbo, M.R. An atlas of beta-glucuronidases in the human intestinal microbiome (2017), Structure, 25, 967-977 .
Organisms: Escherichia coli
Protein: uidA (P05804)
Substrates and products: 4-nitrophenyl beta-D-glucuronide + H2O -> 4-nitrophenol + beta-D-glucuronate
Function: metabolism (microbiome-encoded beta-glucuronidase enzymes play important roles in human health by metabolizing drugs in the gastrointestinal tract)
pH optimum: 7.4

Pollet, R.M.; DAgostino, E.H.; Walton, W.G.; Xu, Y.; Little, M.S.; Biernat, K.A.; Pellock, S.J.; Patterson, L.M.; Creekmore, B.C.; Isenberg, H.N.; Bahethi, R.R.; Bhatt, A.P.; Liu, J.; Gharaibeh, R.Z.; Redinbo, M.R. An atlas of beta-glucuronidases in the human intestinal microbiome (2017), Structure, 25, 967-977.e5 .
Organisms: Bacteroides fragilis, Bacteroides ovatus, Bacteroides uniformis, Lachnospira eligens, Parabacteroides merdae, Phocaeicola dorei, Clostridium perfringens, Clostridium perfringens 13, Streptococcus agalactiae
Protein: bglR (Q8XP19) [Clostridium perfringens, Clostridium perfringens 13]; A0A0H1IHR6 [Streptococcus agalactiae]
Substrates and products: 4-nitrophenyl beta-D-glucuronide + H2O -> 4-nitrophenol + beta-D-glucuronate [Bacteroides fragilis, Bacteroides ovatus, Bacteroides uniformis, Clostridium perfringens, Streptococcus agalactiae, Lachnospira eligens, Parabacteroides merdae, Phocaeicola dorei, Clostridium perfringens 13]
Function: metabolism (microbiome-encoded beta-glucuronidase enzymes play important roles in human health by metabolizing drugs in the gastrointestinal tract) [Bacteroides fragilis, Bacteroides ovatus, Bacteroides uniformis, Clostridium perfringens, Streptococcus agalactiae, Lachnospira eligens, Parabacteroides merdae, Phocaeicola dorei]
pH optimum: 5 [Bacteroides fragilis, Bacteroides ovatus]; 5.5 [Bacteroides uniformis, Parabacteroides merdae]; 6 [Lachnospira eligens, Phocaeicola dorei]; 6.5 [Lachnospira eligens]; 7.4 [Streptococcus agalactiae]